Zymostenol biosynthesis via lathosterol (Kandutsch-Russell pathway)

Organism: Homo sapiens
Source: Reactome R-HSA-6807062; GO: cholesterol biosynthetic process (GO:0006695)

The transformation of zymosterol into cholesterol can follow either of routes, one in which reduction of the double bond in the isooctyl side chain is the final step (cholesterol synthesis via desmosterol, also known as the Bloch pathway) and one in which this reduction is the first step (cholesterol biosynthesis via lathosterol, also known as the Kandutsch-Russell pathway). The former pathway is prominent in the liver and many other tissues while the latter is prominent in skin, where it may serve as the source of the 7-dehydrocholesterol that is the starting point for the synthesis of D vitamins (Kandutsch & Russell 1960; Mitsche et al. 2015).
References, PMID: 26114596, 14404284

Parent pathway: Cholesterol biosynthesis

Steps in order:

Step 1: DHCR24 reduces LAN to 24,25-dhLAN
Reaction: NADPH [cytosol] + LAN [endoplasmic reticulum membrane] + H+ [cytosol] => 24,25-dhLAN [endoplasmic reticulum membrane] + NADP+ [cytosol]
Catalyst: DHCR24 [endoplasmic reticulum membrane], Delta24-sterol reductase activity (EC 1.3.1.72)
Activators (+): SREBP1,2 [endoplasmic reticulum membrane]
DHCR24 (delta(24)-sterol reductase) (review Zerenturk et al. 2013) associated with the endoplasmic reticulum membrane catalyzes the reduction of lanosterol (LAN) to 24,25-dihydrolanosterol (24,25-dhLAN) (Kandutsch & Russell 1960). Like most cholesterol synthesis enzymes, DHCR24 is transcriptionally regulated by the SREBP family of transcription factors and hence, is subject to negative regulation by cholesterol (Zerenturk et al. 2012).
Where:
  LAN = lanosterol
  24,25-dhLAN = 24,25-dihydrolanosterol
  SREBP1,2 = any of SREBF1(1-1147), SREBF2(1-1141)
References, PMID: 23050906, 14404284, 24095826
Follows, from another pathway: (S)-2,3-epoxysqualene => lanosterol (in Lanosterol biosynthesis)
Leads to: step 2

Step 2: CYP51A1 14-demethylates 24,25-dhLAN to 4,4-diMeCholesta-8,14-dien-3-ol
Reaction: 24,25-dhLAN [endoplasmic reticulum membrane] + 3 O2 [cytosol] + 3 CYP450:Fe2+ [endoplasmic reticulum membrane] => HCOOH [cytosol] + 4,4-diMe-5-cholest-8-en-3-ol [endoplasmic reticulum membrane] + 3 CYP450:Fe3+ [endoplasmic reticulum membrane] + 4 H2O [cytosol] + 4 H+ [cytosol]
Catalyst: CYP51A1 [endoplasmic reticulum membrane], sterol 14-demethylase activity (EC 1.14.14.154)
CYP51A1 (Lanosterol 14-alpha demethylase), inferred to be located in the endoplasmic reticulum membrane (Aoyama et al. 1996), demethylates 24,25-dhLAN (24,25-dihydrolanosterol) to 4,4-diMeCholesta-8,14-dien-3-ol (Sonoda et al. 1993; Stromstedt et al. 1996), in a reaction coupled to POR-mediated reduction of oxidized heme iron atoms.
Where:
  CYP450:Fe2+ = complex of CYP4, heme
  heme = ferroheme b(2-)
  HCOOH = formate
  4,4-diMe-5-cholest-8-en-3-ol = 4,4-dimethyl-8,14-cholestadien-3beta-ol
  CYP450:Fe3+ = complex of CYP4, ferriheme
  ferriheme = ferriheme b(1-)
References, PMID: 8619637, 8797093, 8399332
Follows, from another pathway: POR reduces CYP450:Fe3+ to CYP450:Fe2+ (in Cytochrome P450 - arranged by substrate type)
Leads to: step 3
Leads on, in another pathway, to: POR reduces CYP450:Fe3+ to CYP450:Fe2+ (in Cytochrome P450 - arranged by substrate type)

Step 3: TM7SF2 reduces 4,4-diMeCholesta-8,14-dien-3-ol to 4,4-diMe5-cholest-8-en-3-ol
Reaction: NADPH [cytosol] + 4,4-diMe-5-cholest-8-en-3-ol [endoplasmic reticulum membrane] + H+ [cytosol] => 4,4-diMe-5-cholest-8-en-3-ol [endoplasmic reticulum membrane] + NADP+ [cytosol]
Catalyst: TM7SF2 [endoplasmic reticulum membrane], Delta14-sterol reductase activity (EC 1.3.1.70)
TM7SF2 (Delta(14)-sterol reductase Transmembrane 7 superfamily member 2), localized to the endoplasmic reticulum membrane, reduces 4,4-diMeCholesta-8,14-dien-3-ol to 4,4-diMe-5-cholest-8-en-3-ol (Bennati et al. 2006).
References, PMID: 16784888
Leads to: step 4

Step 4: MSMO1 oxidizes 4,4-diMe-5-cholest-8-en-3-ol to 4a-carboxy-4b-me-5a-cholest-8-en-3b-ol
Reaction: 3 O2 [cytosol] + 4,4-diMe-5-cholest-8-en-3-ol [endoplasmic reticulum membrane] + 6 CYP450:Fe2+ [endoplasmic reticulum membrane] + 5 H+ [cytosol] => 4a-carboxy-4b-me-5a-cholest-8-en-3b-ol [endoplasmic reticulum membrane] + 6 CYP450:Fe3+ [endoplasmic reticulum membrane] + 4 H2O [cytosol]
Catalyst: MSMO1 [endoplasmic reticulum membrane], C-4 methylsterol oxidase activity (EC 1.14.18.9)
MSMO1 (Methylsterol monooxygenase 1), associated with the endoplasmic reticulum membrane, oxidizes 4,4-diMe5-cholest-8-en-3-ol to 4a-carboxy-4b-me-5a-cholest-8-en-3beta-ol. Evidence for this function of human MSMO1 protein is indirect, coming from studies of steroid synthesis intermediates accumulated in patients with defects in the enzyme (He et al. 2011).
Where:
  4a-carboxy-4b-me-5a-cholest-8-en-3b-ol = 3beta-hydroxy-4beta-methyl-5alpha-cholest-8-ene-4alpha-carboxylate
References, PMID: 21285510
Follows, from another pathway: POR reduces CYP450:Fe3+ to CYP450:Fe2+ (in Cytochrome P450 - arranged by substrate type)
Leads to: step 5
Leads on, in another pathway, to: POR reduces CYP450:Fe3+ to CYP450:Fe2+ (in Cytochrome P450 - arranged by substrate type)

Step 5: NSDHL decarboxylates 4a-carboxy-4b-methyl-5a-cholest-8-en-3b-ol to 4a-methyl-5a-cholest-8-en-3b-ol
Reaction: 4a-carboxy-4b-me-5a-cholest-8-en-3b-ol [endoplasmic reticulum membrane] + NADP+ [cytosol] => NADPH [cytosol] + CO2 [cytosol] + 4a-me-5a-cholest-8-en-3-one [endoplasmic reticulum membrane]
Catalyst: NSDHL [endoplasmic reticulum membrane], 3-beta-hydroxysteroid dehydrogenase [NAD(P)+]/C4-decarboxylase activity (EC 1.1.1.170)
NSDHL (Sterol-4-alpha-carboxylate 3-dehydrogenase, decarboxylating), in the endoplasmic reticulum membrane, decarboxylates 4a-carboxy-4b-methyl-5a-cholest-8-en-3b-ol to 4a-methyl-5a-cholest-8-en-3b-ol (Liu et al. 1999).
Where:
  4a-me-5a-cholest-8-en-3-one = 4alpha-methyl-5alpha-cholest-8-en-3-one
References, PMID: 10369263
Leads to: step 6

Step 6: HSD17B7 reduces 4a-methyl-5a-cholest-8-en-3-one to 4a-methyl-5a-cholest-8-en-3b-ol
Reaction: NADPH [cytosol] + H+ [cytosol] + 4a-me-5a-cholest-8-en-3-one [endoplasmic reticulum membrane] => 4a-me-5a-cholest-8-en-3b-ol [endoplasmic reticulum membrane] + NADP+ [cytosol]
Catalyst: HSD17B7 [endoplasmic reticulum membrane], 3-beta-hydroxysteroid 3-dehydrogenase (NADP+) activity (EC 1.1.1.270)
HSD17B7 (3-keto-steroid reductase/17-beta-hydroxysteroid dehydrogenase 7), in the endoplasmic reticulum membrane, reduces 4a-methyl-5a-cholest-8-en-3-one to 4a-methyl-5a-cholest-8-en-3b-ol (Marijanovic et al. 2003).
Where:
  4a-me-5a-cholest-8-en-3b-ol = 4alpha-methyl-5alpha-cholest-8-en-3beta-ol
References, PMID: 12829805
Leads to: step 7

Step 7: MSMO1 oxidizes 4a-me-5a-cholest-8-en-3b-ol to 4a-carboxy-5a-cholest-8-ene-3b-ol
Reaction: 3 O2 [cytosol] + 6 CYP450:Fe2+ [endoplasmic reticulum membrane] + 5 H+ [cytosol] + 4a-me-5a-cholest-8-en-3b-ol [endoplasmic reticulum membrane] => 6 CYP450:Fe3+ [endoplasmic reticulum membrane] + 4 H2O [cytosol] + 4a-carboxy-5a-cholest-8-en-3b-ol [endoplasmic reticulum membrane]
Catalyst: MSMO1 [endoplasmic reticulum membrane], C-4 methylsterol oxidase activity (EC 1.14.18.9)
MSMO1 (Methylsterol monooxygenase 1), associated with the endoplasmic reticulum membrane, oxidizes 4a-me-5a-cholest-8-en-3b-ol to 4a-carboxy-5a-cholest-8-en-3b-ol. Evidence for this function of human MSMO1 protein is indirect, coming from studies of steroid synthesis intermediates accumulated in patients with defects in the enzyme (He et al. 2011).
Where:
  4a-carboxy-5a-cholest-8-en-3b-ol = 3beta-hydroxy-5alpha-cholest-8-ene-4alpha-carboxylate
References, PMID: 21285510
Follows, from another pathway: POR reduces CYP450:Fe3+ to CYP450:Fe2+ (in Cytochrome P450 - arranged by substrate type)
Leads to: step 8
Leads on, in another pathway, to: POR reduces CYP450:Fe3+ to CYP450:Fe2+ (in Cytochrome P450 - arranged by substrate type)

Step 8: NSDHL decarboxylates 4a-carboxy-5a-cholest-8-ene-3b-ol to 5a-cholest-8-en-3-one
Reaction: 4a-carboxy-5a-cholest-8-en-3b-ol [endoplasmic reticulum membrane] + NADP+ [cytosol] => NADPH [cytosol] + CO2 [cytosol] + 5a-cholest-8-en-3-one [endoplasmic reticulum membrane]
Catalyst: NSDHL [endoplasmic reticulum membrane], 3-beta-hydroxysteroid dehydrogenase [NAD(P)+]/C4-decarboxylase activity (EC 1.1.1.170)
NSDHL (Sterol-4-alpha-carboxylate 3-dehydrogenase, decarboxylating), in the endoplasmic reticulum membrane, decarboxylates 4alpha-carboxy-5alpha-cholest-8-ene-3beta-ol to 5alpha-cholest-8-en-3-one (Liu et al. 1999).
Where:
  5a-cholest-8-en-3-one = 5alpha-cholest-8-en-3-one
References, PMID: 10369263
Leads to: step 9

Step 9: HSD17B7 reduces 5a-cholest-8-en-3-one to ZYMSTNL
Reaction: NADPH [cytosol] + 5a-cholest-8-en-3-one [endoplasmic reticulum membrane] + H+ [cytosol] => ZYMSTNL [endoplasmic reticulum membrane] + NADP+ [cytosol]
Catalyst: HSD17B7 [endoplasmic reticulum membrane], 3-beta-hydroxysteroid 3-dehydrogenase (NADP+) activity (EC 1.1.1.270)
HSD17B7 (3-keto-steroid reductase/17-beta-hydroxysteroid dehydrogenase 7), in the endoplasmic reticulum membrane, reduces 5alpha-cholest-8-en-3-one to ZYMSTNL (zymostenol, 5alpha-cholest-8-en-3beta-ol) (Marijanovic et al. 2003).
Where:
  ZYMSTNL = 5alpha-cholest-8-en-3beta-ol
References, PMID: 12829805
Leads on, in another pathway, to: EBP isomerizes ZYMSTNL to LTHSOL (in Cholesterol biosynthesis from zymosterol (modified Kandutsch-Russell pathway))

Participating genes (8): CYP51A1, DHCR24, HSD17B7, MSMO1, NSDHL, SREBF1, SREBF2, TM7SF2